Protein BNI1 (BNI1, UniProt P41832)

Organism: Saccharomyces cerevisiae S288C

Function:
Required for the assembly of F-actin structures, such as actin cables and stress fibers. Nucleates actin filaments. Binds to the barbed end of the actin filament and acts as leaky capper, slowing both polymerization and depolymerization. Protects the growing actin fiber from tight capping proteins and so increases the time of elongation and the total amount of F-actin. May organize microtubules by mediating spindle positioning and movement in the budding process. Potential target of the RHO family members. - UniProt

Regulation:
GTP-binding protein RHO1 activates (+) Protein BNI1